Organism: Escherichia coli K-12 MG1655
Location: Cell inner membrane; Multi-pass membrane protein (Potential)
General function: Involved in sodium:amino acid symporter activity
Specific function: Specific function unknown

## Gene Ontology
Component: cell part; membrane
Function: organic acid transmembrane transporter activity; organic acid:sodium symporter activity; sodium:amino acid symporter activity; substrate-specific transmembrane transporter activity; transmembrane transporter activity; transporter activity
Process: cation transport; establishment of localization; ion transport; monovalent inorganic cation transport; sodium ion transport; transport

## References
PMID 9278503, PMID 16738553, PMID 1630901

Protein: Uncharacterized transporter yaaJ (yaaJ, b0007, UniProt P30143)